A compound

Properties:
  Formula: C26H31NO4
  Exact mass: 421.2253
  Mol weight: 421.53

Classification:
  Phytochemical compounds > Alkaloids > Alkaloids derived by amination reactions > Acetate derived alkaloids

The compound described above: Ancistrotectorine
KEGG compound C12340

Cross-references:
  CAS: 98985-59-2
  PubChem: 582730
  KNApSAcK: C00025293
  NIKKAJI: J943.459C
